A KEGG ortholog group

Pathways
Virion - Lassa virus and SFTS virus (map03273)

Functional classification
KEGG Orthology (KO) > Brite Hierarchies > Viral protein families > Viral proteins
Viral proteins > -ssRNA viruses > Phenuiviridae

Name of this ortholog: Phlebovirus non-structural protein NS-S
KEGG ortholog K27944
Symbol: NSs

References
Giorgi C et al. Sequences and coding strategies of the S RNAs of Toscana and Rift Valley fever viruses compared to those of Punta Toro, Sicilian Sandfly fever, and Uukuniemi viruses. Virology 180:738-53 (1991) PMID:1846496
Gori-Savellini G et al. Toscana virus NSs protein inhibits the induction of type I interferon by interacting with RIG-I. J Virol 87:6660-7 (2013) doi:10.1128/JVI.03129-12
Kalveram B and Ikegami T. Toscana virus NSs protein promotes degradation of double-stranded RNA-dependent protein kinase. J Virol 87:3710-8 (2013) doi:10.1128/JVI.02506-12
